DAZAP2 (Homo sapiens): relations recorded in Comparative Toxicogenomics Database
Gene-to-gene relations here were derived automatically, often by joining two papers through a shared chemical. They need not mean that one gene acts on the other.

DAZAP2 has its expression controlled by NAT10 [PMID 35877022]; NOG [PMID 27188386].
DAZAP2 is affected by (+)-catechin [PMID 24763279]; Arsenic Trioxide [PMID 20458559]; all-trans-retinoic acid [PMID 33167477]; aristolochic acid A [PMID 33212167]; bortezomib [PMID 20977926]; chloropicrin [PMID 26352163]; cobalt dichloride [PMID 19376846]; copper(II) sulfate [PMID 19549813]; cyclosporin A [PMID 25562108]; diallyl trisulfide [PMID 34995734]; dorsomorphin [PMID 27188386]; entinostat [PMID 27188386]; kojic acid [PMID 16595896]; methylmercury chloride [PMID 28001369]; sunitinib [PMID 31533062]; tert-butyl hydroperoxide [PMID 15336504, 18804290]; trichostatin A [PMID 24935251, 26272509, 27188386]; vorinostat [PMID 27188386].